2,2',3-Trihydroxy-3'-methoxy-5,5'-dicarboxybiphenyl
KEGG compound C18348

Properties
- Formula: C15H12O8
- Exact mass: 320.0532
- Mol weight: 320.25

Reactions
- 5,5'-Dehydrodivanillate + Oxygen + NADPH + H+ <=> 2,2',3-Trihydroxy-3'-methoxy-5,5'-dicarboxybiphenyl + NADP+ + H2O + Formaldehyde (R09275)
- 2,2',3-Trihydroxy-3'-methoxy-5,5'-dicarboxybiphenyl + Oxygen <=> 4-[2-(5-Carboxy-2-hydroxy-3-methoxyphenyl)-2-oxoethylidene]-2-hydroxy-2-pentenedioate (R09276)

Pathways
- Aminobenzoate degradation (map00627)
- Microbial metabolism in diverse environments (map01120)

Cross-references
- PubChem: 124489022
- ChEBI: 81694
